TARGETING THE eIF4A RNA HELICASE BLOCKS TRANSLATION OF THE MUC1-C ONCOPROTEIN
TARGETING THE eIF4A RNA HELICASE BLOCKS TRANSLATION OF THE MUC1-C ONCOPROTEIN. Caining Jin, et al. Oncogene. 2013 Apr 25;32(17):2179-2188. PMC3443512, Figure 8

MUC1-C forms complexes with EGFR at the cell membrane that are mediated by extracellular galectin-3 bridges. Stimulation of EGFR with EGF induces phosphorylation of the MUC1-C cytoplasmic domain, promotes binding of the PI3K SH2 domains and thereby activation of the PI3K->AKT->mTOR pathway. mTOR-mediated phosphorylation and activation of S6K1 induces degradation of PDCD4, an inhibitor of the eIF4A RNA helicase. Derepression of eIF4A activity stimulates MUC1-C translation with marked increases in MUC1-C protein and, in turn, the formation of EGFR/MUC1-C complexes. This autoinductive loop is constitutively activated in breast cancer cells and disrupted by the eIF4A inhibitors, silvestrol and CR-1-31-B.

Automatic matches of the figure's words to Homo sapiens gene names (unchecked): EGFR, MTOR, PDCD4, MUC1
